xylariolide D, prexylariolide D biosynthetic gene cluster from Penicillium  crustosum PRB-2 (MIBiG BGC0002970)

Organism: Penicillium  crustosum PRB-2 (NCBI taxon 36656)
Biosynthetic class: PKS, Type I (ketide length 5)
Locus: OM831135.1, positions 1-15163. Evidence linking the locus to the compound: Heterologous expression [doi:10.3390/jof8050493]
Annotation: completeness complete, quality high, entry pending.

Compounds
- xylariolide D: C10H14O3; class Alkylresorcinol/phloroglucinol polyketide; SMILES CCCC(C1=C(OC(=O)C=C1)C)O; bioactivity: antibacterial at 10.0 µg/mL; structure evidence: NMR [doi:10.3390/jof8050493, doi:10.1002/hlca.200900323]
- prexylariolide D: C10H14O2, 166.1000 Da; class Alkylresorcinol/phloroglucinol polyketide; SMILES CCCCC1=C(C)OC(C=C1)=O; structure evidence: NMR [doi:10.3390/jof8050493]

Genes, in cluster order
- xilA (WGM49240.1; 2492 aa, - strand): PKS. predicted role: biosynthetic; domain order PKS_KS(Iterative-KS) - PKS_AT - PKS_DH - PKS_ER - PKS_KR - PP-binding
- xilB (WGM49241.1; 654 aa, + strand): transcription factor
- xilC (WGM49242.1; 572 aa, + strand): cytochrome P450. predicted role: biosynthetic, additional; domains p450

References: doi:10.3390/jof8050493, doi:10.1002/hlca.200900323